Organism: Kineococcus radiotolerans (strain ATCC BAA-149 / DSM 14245 / SRS30216)

Sub-pathway: L-histidine from 5-phospho-alpha-D-ribose 1-diphosphate
Step 5 of 9: Imidazole glycerol phosphate synthase subunit HisF, gene hisF (Krad_2971), UniProt A6WC96, EC 4.3.2.10
  5-[(5-phospho-1-deoxy-D-ribulos-1-ylimino)methylamino]-1-(5-phospho-beta-D-ribosyl)imidazole-4-carboxamide + L-glutamine = D-erythro-1-(imidazol-4-yl)glycerol 3-phosphate + 5-amino-1-(5-phospho-beta-D-ribosyl)imidazole-4-carboxamide + L-glutamate + H(+) [RHEA:24793]
  Location: Cytoplasm
  Function: IGPS catalyzes the conversion of PRFAR and glutamine to IGP, AICAR and glutamate. The HisF subunit catalyzes the cyclization activity that produces IGP and AICAR from PRFAR using the ammonia provided by the HisH subunit.
  Evidence for the pathway: by sequence model
Step 6 of 9: Imidazoleglycerol-phosphate dehydratase, gene hisB (Krad_3175), UniProt A6WCV0, EC 4.2.1.19
  D-erythro-1-(imidazol-4-yl)glycerol 3-phosphate = 3-(imidazol-4-yl)-2-oxopropyl phosphate + H2O [RHEA:11040]
  Location: Cytoplasm
  Evidence for the pathway: by sequence model

Pathway: L-histidine biosynthesis (amino-acid biosynthesis) in Kineococcus radiotolerans (strain ATCC BAA-149 / DSM 14245 / SRS30216).
